hexanal + 2 Fe(III)-[cytochrome c] + H2O = hexanoate + 2 Fe(II)-[cytochrome c] + 3 H(+)
Rhea reaction RHEA:79351

Left side:
- hexanal: CHEBI:88528; formula C6H12O, charge 0; SMILES CCCCCC=O
- H2O [water]: CHEBI:15377; formula H2O, charge 0; SMILES O
- 2 x Fe(III)-[cytochrome c]: GENERIC:14399; reactive part Fe(3+) (CHEBI:29034)
Right side:
- hexanoate: CHEBI:17120; formula C6H11O2, charge -1; SMILES CCCCCC(=O)[O-]
- 2 x Fe(II)-[cytochrome c]: GENERIC:10350; reactive part Fe(2+) (CHEBI:29033)
- 3 x H(+) [hydron]: CHEBI:15378; formula H, charge 1; SMILES [H+]
Reaction SMILES (left to right): [H]C(=O)CCCCC.[Fe+3].[Fe+3].[H]O[H]>>CCCCCC(=O)[O-].[Fe+2].[Fe+2].[H+].[H+].[H+]
Status: approved, chemically balanced.
Specific form of: an aldehyde + 2 Fe(III)-[cytochrome c] + H2O = a carboxylate + 2 Fe(II)-[cytochrome c] + 3 H(+) (RHEA:79339)

Enzymes curated in Swiss-Prot (2 proteins, 1 organisms):
- Pseudomonas putida (strain ATCC 47054 / DSM 6125 / CFBP 8728 / NCIMB 11950 / KT2440): pedH, Quinoprotein alcohol dehydrogenase PedH (Q88JH0; physiological direction left-to-right; curator inference; PMID:28655819); pedE, Quinoprotein alcohol dehydrogenase PedE (Q88JH5; physiological direction left-to-right; curator inference; PMID:28655819)

Literature: PMID:28655819
